Calvin cycle in Chlorobaculum parvum (strain DSM 263 / NCIMB 8327) (Chlorobium vibrioforme subsp. thiosulfatophilum)

Class: Carbohydrate biosynthesis

Member: Fructose-1,6-bisphosphatase class 1, gene fbp (Cpar_1682), UniProt B3QQ73, EC 3.1.3.11
  beta-D-fructose 1,6-bisphosphate + H2O = beta-D-fructose 6-phosphate + phosphate [RHEA:11064]
  Cofactors: Mg(2+)
  Location: Cytoplasm
  Evidence for the pathway: by sequence model
